Small Tim
Organism: Homo sapiens
Source: UniProt family, family

Members (6):
1. TIMM10, TIMM10B, TIMM13, TIMM8A, TIMM8B, TIMM9